A lipid-related gene of Caenorhabditis elegans (LIPID MAPS Proteome Database).

GO process: lipid storage (IMP)
Domains: Brix

The entry described above is lpd-6, Protein LPD-6 (Caenorhabditis elegans).